Regulon: LiuQ regulon
Organism: Burkholderia phymatum STM815
Source: RegPrecise 3
Regulator type: Transcription factor
Regulation mode: repressor
Size: 5 genes in 2 operons
Method: comparative genomics reconstruction; positions are relative to the first gene's start codon
Biological process: Branched-chain amino acid degradation
Regulator family: TetR
Regulator locus tag: Bphy_3563
Regulog: LiuQ - Burkholderia

Regulated operons:
- liuQ. Site: TTGAGTGTCACTCAA at -104 (score 5.6). Genes: liuQ (Bphy_3563): Predicted transcriptional regulator LiuQ of leucine degradation pathway, TetR family.
- liuA-liuB-liuC-liuD. Site: TTGAGTGACACTCAA at -210 (score 5.6). Genes: liuA (Bphy_3562): Isovaleryl-CoA dehydrogenase (EC 1.3.99.10); Acyl-CoA dehydrogenase, short-chain specific (EC 1.3.99.2); liuB (Bphy_3561): Methylcrotonyl-CoA carboxylase carboxyl transferase subunit (EC 6.4.1.4); liuC (Bphy_3560): Methylglutaconyl-CoA hydratase (EC 4.2.1.18); liuD (Bphy_3559): Methylcrotonyl-CoA carboxylase biotin-containing subunit (EC 6.4.1.4).
